A KEGG ortholog group

[Functional classification]
- KEGG Orthology (KO) > Brite Hierarchies > Protein families: signaling and cellular processes > Secretion system
- Secretion system > Type IV secretion system > Conjugal transfer pilus assembly protein

This ortholog is conjugal transfer pilus assembly protein TraI.
KEGG ortholog K12070
Symbol: traI

[Cross-references]
- TC: 3.A.7.11.1

[References]
- Hamilton HL et al. Neisseria gonorrhoeae secretes chromosomal DNA via a novel type IV secretion system. Mol Microbiol 55:1704-21 (2005) doi:10.1111/j.1365-2958.2005.04521.x
